Reaction: ATP + 2 L-Amino-Acids = ADP + L-Aminoacyl-L-Amino-Acids + phosphate
Not balanced or not checked.

The same reaction in each source database:
- ModelSEED: ATP + 2 L-Amino-Acids = ADP + Phosphate + H+ + L-Aminoacyl-L-Amino-Acids

Names: YwfE; 6.3.2.28-RXN.c; L-amino acid alpha-ligase; L-amino acid ligase; L-amino acid:L-amino acid ligase (ADP-forming); L-amino-acid alpha-ligase; bacilysin synthetase
EC numbers: 6.3.2.28 (Transferred entry: 6.3.2.49)
Source identifiers: ModelSEED rxn19005
MetaNetX MNXR175239
